pyochelin biosynthetic gene cluster from Pseudomonas aeruginosa PAO1 (MIBiG BGC0000412)

Organism: Pseudomonas aeruginosa PAO1 (NCBI taxon 208964)
Biosynthetic class: NRPS, Type I
Locus: AF074705.2
Annotation: completeness unknown, quality questionable.

Compounds
pyochelin: C14H16N2O3S2, 324.0602 Da; SMILES [H][C@@]1(CSC(=N1)C1=CC=CC=C1O)[C@@]1([H])SC[C@H](N1C)C(O)=O; bioactivity: antibacterial, siderophore; database ids npatlas:NPA013123, pubchem:5462518

Genes, in cluster order
pchE (AAC83656.1; 1438 aa, + strand): dihydroaeruginoic acid synthetase. predicted role: biosynthetic; domain order PP-binding - Heterocyclization - AMP-binding - PCP
pchF (AAC83657.1; 1809 aa, + strand): pyochelin synthetase. predicted role: biosynthetic; domain order Heterocyclization - AMP-binding - nMT - PCP - Thioesterase
pchG (AAK01463.1; 349 aa, + strand): reductase. predicted role: other
pchH (AAK01464.1; 570 aa, + strand): ABC transporter. predicted role: transport
pchI (AAK01462.1; 574 aa, + strand): ABC transporter. predicted role: transport

Assembly line
Modules named Unk have no recorded position, so they may be out of order or listed twice.
Module Unk01 on pchE (NRPS type1): adenylation selecting cysteine
Module Unk02 on pchF (NRPS type1): adenylation selecting cysteine

References: PMID 9846750, PMID 11208777